MNXR178810: TRANS-RXNAVI-26433.ce.brachyexp.RHAMNOSE_RHAMNOSE

Reaction: alpha-L-rhamnose [side 1] = alpha-L-rhamnose [side 2]
Mass and charge balanced. Transport between compartments.
Compounds:
- alpha-L-rhamnose (MNXM3536; chebi:27907), C6H12O5, charge 0, SMILES C[C@@H]1O[C@@H](O)[C@H](O)[C@H](O)[C@H]1O

The same reaction in each source database:
- ModelSEED rxn29485 (TRANS-RXNAVI-26433.ce.brachyexp.RHAMNOSE_RHAMNOSE): alpha-L-Rhamnose [outside] = alpha-L-Rhamnose [inside]
